LINC02609 (Homo sapiens): relations recorded in Comparative Toxicogenomics Database

LINC02609 is affected by benzo[a]pyrene [PMID 32234424].